A KEGG ortholog group

[Reactions catalysed]
- Succinate + NAD+ <=> Fumarate + NADH + H+ (R00402)

[Pathways]
- Carbon fixation pathways in prokaryotes (map00720)
- Metabolic pathways (map01100)
- Biosynthesis of secondary metabolites (map01110)
- Microbial metabolism in diverse environments (map01120)
- Carbon metabolism (map01200)

[Modules]
- Reductive citrate cycle (Arnon-Buchanan cycle) (M00173)

[Functional classification]
- Enzymes > 1. Oxidoreductases > 1.3  Acting on the CH-CH group of donors > 1.3.1  With NAD+ or NADP+ as acceptor > 1.3.1.6  fumarate reductase (NADH)

The ortholog described above: NADH-dependent fumarate reductase subunit A
KEGG ortholog K18556
Symbol: frdA
EC: 1.3.1.6

[Cross-references]
- COG: COG1053
- GO: 0016156

[References]
- Miura A et al. A soluble NADH-dependent fumarate reductase in the reductive tricarboxylic acid cycle of Hydrogenobacter thermophilus TK-6. J Bacteriol 190:7170-7 (2008) doi:10.1128/JB.00747-08
